Olfr1341 (MGI:MGI:3031175)
Organism: Mus musculus
Type: Gene Ontology causal activity model

Annotated activities:
- Or13p3 acts causally upstream of or within G protein-coupled receptor signaling pathway [PMID 14611657]
- Or13p3 acts causally upstream of or within sensory perception of smell [PMID 14611657]
- Or13p3 has olfactory receptor activity [PMID 14611657]
Other statements:
- Or13p3 (located in membrane) [PMID 14611657]